Candidate Homo sapiens genes, from OCR of the figure and alias matching: TLR5, TLR10, TLR1, TLR2, TLR4, TLR6, TIRAP, MAL, TLR9, TLR3, TLR8, TLR7, MYD88, IRAK1, TRAF6, IRAK4, TAB2, TBK1, TRAF3, IRF7, IRF3

Caption: A generalized Toll-like receptor signaling mechanism, adapted from []. TLRs are subdivided into two main categories based on their location, cell surface or endosomal; they are activated by their respective PAMPs and damage-associated molecular patterns. After recognizing respective ligand(s) via extracellular domains, TLRs form homo- or heterodimers and interact with cytoplasmic adaptor molecules (myeloid differentiation primary response protein 88 (MyD88), TIRAP (MAL), TRIF, or TRAM) through their cytoplasmic TIR domain. Most of TLRs activate downstream signaling in a MyD88-dependent manner with or without recruiting MAL; however, TLR3 (only) and TLR4 (alternatively) use TRIF/TRAM adaptors to activate IRFs. The activation of a TLR signaling pathway leads to the translocation of transcription factors (NF-κB (p50 or p65), AP-1, IRF3, and IRF7) into the nucleus and allows them to bind the target sequence(s) of inflammatory and interferon-responsive genes. Abbreviations: TLR, Toll-like receptor; TIR, Toll/interleukin-1 receptor domain; MAL, MyD88 adaptor like; MyD88, myeloid differentiation primary response 88; TRAM, TRIF-related adaptor molecule; TRIF, TIR domain-containing adaptor inducing interferon β; IRAK, interleukin receptor-associated kinase; RIP, receptor-interacting protein; TRAF, tumor necrosis factor receptor (TNFR)-associated factor; TAB, TAK-1–binding protein; TAK1, transforming growth factor β-activated kinase 1; TBK1, TANK-binding kinase 1; NEMO, NF-κB essential modulator; IκB, inhibitor of κB; IKK, inhibitor of κB kinase; MAP, mitogen-activated protein; ERK, extracellular signal–regulated kinase; JNK, c-Jun N-terminal kinase; p38, protein 38; AP-1, activated protein 1; IFN, interferon; IL, interleukin; IRF, interferon response factor; NF-κB, nuclear factor κB; TNF-α, tumor necrosis factor α.
Paper: Toll-Like Receptors and Relevant Emerging Therapeutics with Reference to Delivery Methods. Nasir Javaid, et al. Pharmaceutics. 2019 Sep;11(9):441. PMC6781272, Figure 1
Pathway figure: Generalized Toll-like receptor signaling mechanism, adapted from []
